Complex: LPAR2-S1PR3 complex
Species: Homo sapiens
Database: CORUM
Description: G protein coupled receptors (GPCRs) form homo- and hetero-dimers or -oligomers, which are functionally important. Lysophosphatidic acid (LPA) and sphingosine-1-phosphate (S1P) are bioactive lysophopholipids involved in diverse biological processes. The study examined homo- and hetero-dimerization among three major LPA receptors (LPA(1-3)), three major S1P receptors (S1P(1-3)), as well as OGR1 and GPR4. LPA receptors form homo- and hetero-dimers within the LPA receptor subgroup and hetero-dimers with other receptors (S1P(1-3) and GPR4) (PMID: 17023202).
Functions: sphingosine-1-phosphate receptor signaling pathway; G protein-coupled receptor signaling pathway; lysophosphatidic acid receptor activity
Cell line: HEK293 cells
Purification: beta galactosidase complementation
Reference: PMID 17023202

Subunits (2):
- LPAR2 (lysophosphatidic acid receptor 2): Lysophosphatidic acid receptor 2
- S1PR3 (sphingosine-1-phosphate receptor 3): Sphingosine 1-phosphate receptor 3
